Protein lipoylation via endogenous pathway in Flavobacterium johnsoniae (strain ATCC 17061 / DSM 2064 / JCM 8514 / BCRC 14874 / CCUG 350202 / NBRC 14942 / NCIMB 11054 / UW101) (Cytophaga johnsonae)

Class: Protein modification

Sub-pathway: protein N(6)-(lipoyl)lysine from octanoyl-[acyl-carrier-protein]
Step 1 of 2: Octanoyltransferase, gene lipB (Fjoh_1922), UniProt A5FIL6, EC 2.3.1.181
  octanoyl-[ACP] + L-lysyl-[protein] = N(6)-octanoyl-L-lysyl-[protein] + holo-[ACP] + H(+) [RHEA:17665]
  Location: Cytoplasm
  Evidence for the pathway: by sequence model
Step 2 of 2: Lipoyl synthase, gene lipA (Fjoh_0227), UniProt A5FNF9, EC 2.8.1.8
  [[Fe-S] cluster scaffold protein carrying a second [4Fe-4S](2+) cluster] + N(6)-octanoyl-L-lysyl-[protein] + 2 oxidized [2Fe-2S]-[ferredoxin] + 2 S-adenosyl-L-methionine + 4 H(+) = [[Fe-S] cluster scaffold protein] + N(6)-[(R)-dihydrolipoyl]-L-lysyl-[protein] + 4 Fe(3+) + 2 hydrogen sulfide + 2 5'-deoxyadenosine + 2 L-methionine + 2 reduced [2Fe-2S]-[ferredoxin] [RHEA:16585]
  Cofactors: [4Fe-4S] cluster
  Location: Cytoplasm
  Evidence for the pathway: by sequence model
